# CMP-N-acetylneuraminate:beta-D-galactosyl 1,4-N-acetyl-beta-D-glucosamine alpha 2,6-N-acetylneuraminyltransferase
KEGG reaction R05990

Equation:
2 CMP-N-acetylneuraminate + G00017 <=> 2 CMP + DS 3

Pathways:
  N-Glycan biosynthesis (map00510)
  Metabolic pathways (map01100)

Modules:
  N-glycan biosynthesis, complex type (M00075)

Enzymes:
  2.4.99.2 Transferred to (EC 2.4.3.1)

Orthologs:
  beta-galactoside alpha-2,6-sialyltransferase (sialyltransferase 1) (ST6GAL1, K00778): human ST6GAL1
